Pathway: glutathione biosynthesis
Organism: Mus musculus (Mouse)

Class: Sulfur metabolism

Sub-pathway: glutathione from L-cysteine and L-glutamate
Step 1 of 2: Glutamate--cysteine ligase catalytic subunit, gene Gclc, UniProt P97494, EC 6.3.2.2
  L-cysteine + L-glutamate + ATP => gamma-L-glutamyl-L-cysteine + ADP + phosphate + H(+) [RHEA:13285] PMID:16608839
  (2S)-2-aminobutanoate + L-glutamate + ATP => gamma-L-glutamyl-(2S)-2-aminobutanoate + ADP + phosphate + H(+) [RHEA:72067] PMID:16608839
  Regulation: Feedback inhibition by glutathione.
  Function: Catalyzes the ATP-dependent ligation of L-glutamate and L-cysteine and participates in the first and rate-limiting step in glutathione biosynthesis.
  Evidence for the pathway: experimental (PMID:16608839)
Step 1 of 2: Glutamate--cysteine ligase regulatory subunit, gene Gclm, UniProt O09172
Step 2 of 2: Glutathione synthetase, gene Gss, UniProt P51855, EC 6.3.2.3
  gamma-L-glutamyl-L-cysteine + glycine + ATP => glutathione + ADP + phosphate + H(+) [RHEA:13557]
  gamma-L-glutamyl-(2S)-2-aminobutanoate + glycine + ATP => ophthalmate + ADP + phosphate + H(+) [RHEA:72075] PMID:16608839
  Cofactors: Mg(2+)
  Function: Catalyzes the production of glutathione from gamma-glutamylcysteine and glycine in an ATP-dependent manner. Glutathione (gamma-glutamylcysteinylglycine, GSH) is the most abundant intracellular thiol in living aerobic cells and is required for numerous processes including the protection of cells against oxidative damage, amino acid transport, the detoxification of foreign compounds, the maintenance of protein sulfhydryl groups in a reduced state and acts as a cofactor for a number of enzymes. Participates in ophthalmate biosynthesis in hepatocytes (PubMed:16608839).
  Evidence for the pathway: by similarity
